Compound: Aridanin
KEGG compound C08922

Properties:
  Formula: C38H61NO8
  Exact mass: 659.4397
  Mol weight: 659.89

Classification:
  Phytochemical compounds > Terpenoids > Triterpenoids (C30) > Others
  Glycosides > O-glycosides > Saponins > Triterpenoid

Cross-references:
  CAS: 81053-26-1
  PubChem: 11114
  KNApSAcK: C00003498
  NIKKAJI: J710.133C
